# rno-miR-25-3p

Organism: Rattus norvegicus
Source: miRTarBase
Content: experimentally tested microRNA to target interactions; genes are those of the organism named

Repressed targets with strong evidence (2):
- Nox4 (NADPH oxidase 4): Luciferase reporter assay, Microarray, qRT-PCR, Western blot (site CUAAAGAAGGAACAAGUGCAAUU); PMID 21071935
- Kat2b (lysine acetyltransferase 2B): Flow, Immunohistochemistry, Luciferase reporter assay, Microarray, qRT-PCR, Western blot; PMID 27507706
